# Anatomical Therapeutic Chemical (ATC) Classification (part 15 of 15)
KEGG BRITE hierarchy br08303

## V VARIOUS
        D12759 Atropine and pralidoxime chloride
    V03AC Iron chelating agents
      V03AC01 Deferoxamine [DG:DG01159]
        D03670 Deferoxamine (USAN)
        D01186 Deferoxamine mesylate (USP)
        D07780 Deferoxamine hydrochloride (USAN)
      V03AC02 Deferiprone
        D07416 Deferiprone (USAN/INN)
      V03AC03 Deferasirox
        D03669 Deferasirox (JAN/USAN/INN)
    V03AE Drugs for treatment of hyperkalemia and hyperphosphatemia
      V03AE01 Polystyrene sulfonate [DG:DG01160]
        D03263 Sodium polystyrene sulfonate (JP19/USP)
        D03270 Calcium polystyrene sulfonate (JP19)
        D06178 Tolevamer potassium sodium (USAN)
        D06179 Tolevamer sodium (USAN)
      V03AE02 Sevelamer [DG:DG01161]
        D08512 Sevelamer (INN)
        D01983 Sevelamer hydrochloride (JAN/USAN)
        D06642 Sevelamer carbonate (USAN)
      V03AE03 Lanthanum carbonate
        D04667 Lanthanum carbonate (USAN)
      V03AE04 Calcium acetate and magnesium carbonate
      V03AE05 Sucroferric oxyhydroxide
      V03AE06 Colestilan
        D01934 Colestilan chloride (USAN)
      V03AE07 Calcium acetate
        D00931 Calcium acetate (USP)
      V03AE08 Ferric citrate
        D09993 Ferric citrate hydrate (JAN)
      V03AE09 Patiromer calcium [DG:DG02805]
        D10149 Patiromer calcium (USAN)
        D11037 Patiromer sorbitex calcium (JAN/USAN)
      V03AE10 Sodium zirconium cyclosilicate
        D10727 Sodium zirconium cyclosilicate (USAN)
    V03AF Detoxifying agents for antineoplastic treatment
      V03AF01 Mesna
        D01459 Mesna (JAN/USP/INN)
      V03AF02 Dexrazoxane [DG:DG01162]
        D03730 Dexrazoxane (JAN/USAN/INN)
        D07807 Dexrazoxane hydrochloride
      V03AF03 Calcium folinate
        D01211 Leucovorin calcium (USP)
      V03AF04 Calcium levofolinate
        D04715 Levoleucovorin calcium (USAN)
        D11555 Calcium levofolinate hydrate (JP19)
      V03AF05 Amifostine [DG:DG01163]
        D13187 Amifostine (JAN/INN)
        D00226 Amifostine (USP)
      V03AF06 Sodium folinate
        C17731 Sodium folinate
      V03AF07 Rasburicase
        D05704 Rasburicase (USAN/INN)
      V03AF08 Palifermin
        D05338 Palifermin (USAN/INN)
      V03AF09 Glucarpidase
        D10260 Glucarpidase (INN)
      V03AF10 Sodium levofolinate
        D11394 Sodium levofolinate
      V03AF11 Arginine and lysine
      V03AF12 Trilaciclib [DG:DG03146]
        D11130 Trilaciclib (USAN/INN)
        D11987 Trilaciclib dihydrochloride
    V03AG Drugs for treatment of hypercalcemia
      V03AG01 Sodium cellulose phosphate
        D03437 Cellulose sodium phosphate (USP)
      V03AG05 Sodium phosphate [DG:DG00077]
        D06389 Dibasic sodium phosphate hydrate (JP19)
        D05869 Sodium phosphate, dibasic (USP)
        D09000 Sodium phosphate, tribasic (NF)
    V03AH Drugs for treatment of hypoglycemia
      V03AH01 Diazoxide
        D00294 Diazoxide (JAN/USP/INN)
    V03AK Tissue adhesives
    V03AM Drugs for embolisation
    V03AN Medical gases
      V03AN01 Oxygen [DG:DG01164]
        D00003 Oxygen (JP19/USP)
        D05315 Oxygen 93 percent (USP)
      V03AN02 Carbon dioxide
        D00004 Carbon dioxide (JP19/USP)
      V03AN03 Helium
        D04420 Helium (USP)
      V03AN04 Nitrogen
        D00083 Nitrogen (JP19/NF)
      V03AN05 Medical air
        D03043 Air, medical (USP)
    V03AX Other therapeutic products
      V03AX02 Nalfurafine
        D06405 Nalfurafine hydrochloride (JAN/USAN)
      V03AX03 Cobicistat
        D09881 Cobicistat (JAN/USAN/INN)
      V03AX04 Difelikefalin [DG:DG02914]
        D11111 Difelikefalin (USAN/INN)
        D10890 Difelikefalin acetate (JAN)
    V03AZ Nerve depressants
      V03AZ01 Ethanol [DG:DG00430]
        D00068 Alcohol (USP)
        D02798 Alcohol diluted (NF)
        D04855 Ethanol for disinfection (JP19)
        D06542 Ethanol (JP19)
V04 DIAGNOSTIC AGENTS
  V04B URINE TESTS
  V04C OTHER DIAGNOSTIC AGENTS
    V04CA Tests for diabetes
      V04CA01 Tolbutamide [DG:DG00115]
        D00380 Tolbutamide (JAN/USP/INN)
        D06177 Tolbutamide sodium, sterile
      V04CA02 Glucose [DG:DG00188]
        D00009 Glucose (JP19)
        D02325 Dextrose (USP)
    V04CB Tests for fat absorption
      V04CB01 Vitamin A concentrates
    V04CC Tests for bile duct patency
      V04CC01 Sorbitol
        D00096 Sorbitol solution (USP)
      V04CC02 Magnesium sulfate
        D01108 Magnesium sulfate (USP)
      V04CC03 Sincalide
        D05845 Sincalide (USAN/INN)
      V04CC04 Ceruletide [DG:DG01165]
        D03442 Ceruletide (USAN/INN)
        D03443 Ceruletide diethylamine (USAN)
    V04CD Tests for pituitary function
      V04CD01 Metyrapone [DG:DG01166]
        D00410 Metyrapone (JP19/USP/INN)
        D05019 Metyrapone tartrate (USAN)
      V04CD03 Sermorelin [DG:DG00494]
        D08509 Sermorelin (INN)
        D02117 Sermorelin acetate (USAN)
      V04CD04 Corticorelin [DG:DG01167]
        D03905 Corticorelin (human) (JAN)
        D03591 Corticorelin acetate (USAN)
        D03592 Corticorelin ovine triflutate (USAN)
      V04CD05 Somatorelin [DG:DG01168]
        D08523 Somatorelin (INN)
        D03326 Somatorelin acetate (JAN)
      V04CD06 Macimorelin [DG:DG01879]
        D10563 Macimorelin (USAN)
        D10562 Macimorelin acetate (USAN)
    V04CE Tests for liver functional capacity
      V04CE01 Galactose
        D04291 Galactose (NF)
      V04CE02 Sulfobromophthalein [DG:DG01169]
        D08548 Sulphobromophthalein (BAN)
        D02210 Sulfobromophthalein sodium (JP19)
      V04CE03 Methacetin (13C)
    V04CF Tuberculosis diagnostics
      V04CF01 Tuberculin
        D06256 Tuberculin (USP)
      V04CF02 Mycobacterium tuberculosis, recombinant antigens
    V04CG Tests for gastric secretion
      V04CG01 Cation exchange resins
      V04CG02 Betazole
        D01187 Betazole hydrochloride (JAN)
      V04CG03 Histamine phosphate
        D04445 Histamine phosphate (USP)
      V04CG04 Pentagastrin
        D01631 Pentagastrin (JAN/USAN/INN)
      V04CG05 Methylthioninium chloride [DG:DG01156]
        C00220 Methylene blue
        D02312 Methylene blue (USP)
        D10537 Methylthioninium chloride hydrate (JAN)
      V04CG30 Caffeine and sodium benzoate
        D02409 Caffeine and sodium benzoate (JP19)
    V04CH Tests for renal function and ureteral injuries
      V04CH01 Inulin and other polyfructosans
      V04CH02 Indigo carmine
        D01563 Indigotindisulfonate sodium (USP)
      V04CH03 Phenolsulfonphthalein
        D01200 Phenolsulfonphthalein (JP19/NF)
      V04CH04 Alsactide
        D07417 Alsactide (INN)
      V04CH05 Relmapirazin
        D11637 Relmapirazin (USAN/INN)
      V04CH30 Aminohippuric acid [DG:DG01170]
        D06890 Aminohippuric acid (USP)
        D01421 Aminohippurate sodium (USP)
    V04CJ Tests for thyreoidea function
      V04CJ01 Thyrotropin
        D06120 Thyrotropin alfa (USAN/INN)
      V04CJ02 Protirelin [DG:DG01171]
        D00176 Protirelin (JP19/USAN/INN)
        D02007 Protirelin tartrate hydrate (JP19)
    V04CK Tests for pancreatic function
      V04CK01 Secretin
        D02021 Secretin (JAN/USAN/INN)
      V04CK02 Pancreozymin (cholecystokinin)
        D05845 Sincalide (USAN/INN)
      V04CK03 Bentiromide
        D01346 Bentiromide (JAN/USAN/INN)
    V04CL Tests for allergic diseases
    V04CM Tests for fertility disturbances
      V04CM01 Gonadorelin [DG:DG00499]
        D08027 Gonadorelin (INN)
        D00988 Gonadorelin hydrochloride (USP)
        D03267 Gonadorelin diacetate (JP19)
        D04361 Gonadorelin acetate (USP)
    V04CX Other diagnostic agents
      V04CX01 Indocyanine green
        D01342 Indocyanine green (JP19/USP)
      V04CX02 Folic acid [DG:DG00176]
        D00070 Folic acid (JP19/USP/INN)
        D07985 Folate sodium
      V04CX03 Methacholine
        D04970 Methacholine chloride (JAN/USP/INN)
      V04CX04 Mannitol
        D00062 Mannitol (USP)
      V04CX05 13C-Urea
        D01749 Urea C13 (USP)
      V04CX06 Hexaminolevulinate
        D04436 Hexaminolevulinate hydrochloride (USAN)
      V04CX07 Edrophonium
        D00994 Edrophonium chloride (JP19/USP/INN)
      V04CX08 Carbon monoxide
        D09706 Carbon monoxide (USAN)
      V04CX09 Patent blue
        D11704 Patent blue V
      V04CX10 Pafolacianine [DG:DG03206]
        D12249 Pafolacianine (USAN/INN)
        D12250 Pafolacianine sodium (USAN)
      V04CX11 Lithium chloride
      V04CX12 Xenon [DG:DG00799]
        D01901 Xenon (JAN)
        D06338 Xenon Xe 127 (USP)
        D06339 Xenon Xe 133 (JAN/USP/INN)
        D12496 Xenon Xe 129 hyperpolarized
      V04CX13 Pegulicianine
        D12887 Pegulicianine acetate (USAN)
V06 GENERAL NUTRIENTS
  V06A DIET FORMULATIONS FOR TREATMENT OF OBESITY
    V06AA Low-energy diets
  V06B PROTEIN SUPPLEMENTS
  V06C INFANT FORMULAS
    V06CA Nutrients without phenylalanine
  V06D OTHER NUTRIENTS
    V06DA Carbohydrates/proteins/minerals/vitamins, combinations
    V06DB Fat/carbohydrates/proteins/minerals/vitamins, combinations
    V06DC Carbohydrates
      V06DC01 Glucose [DG:DG00188]
        D00009 Glucose (JP19)
        D02325 Dextrose (USP)
      V06DC02 Fructose [DG:DG00242]
        C01496 Fructose
        D00114 Fructose (JP19/USP)
    V06DD Amino acids, incl. combinations with polypeptides
    V06DE Amino acids/carbohydrates/minerals/vitamins, combinations
    V06DF Milk substitutes
    V06DX Other combinations of nutrients
V07 ALL OTHER NON-THERAPEUTIC PRODUCTS
  V07A ALL OTHER NON-THERAPEUTIC PRODUCTS
    V07AA Plasters
    V07AB Solvents and diluting agents, incl. irrigating solutions
    V07AC Blood transfusion, auxiliary products
    V07AD Blood tests, auxiliary products
    V07AN Incontinence equipment
    V07AR Sensitivity tests, discs and tablets
    V07AS Stomi equipment
    V07AT Cosmetics
    V07AV Technical disinfectants
    V07AX Washing agents etc.
    V07AY Other non-therapeutic auxiliary products
    V07AZ Chemicals and reagents for analysis
V08 CONTRAST MEDIA
  V08A X-RAY CONTRAST MEDIA, IODINATED
    V08AA Watersoluble, nephrotropic, high osmolar X-ray contrast media
      V08AA01 Diatrizoic acid [DG:DG01172]
        D02240 Diatrizoic acid (USP)
        D01013 Diatrizoate sodium (USP)
        D01940 Meglumine sodium amidotrizoate (JP19)
        D02015 Diatrizoate meglumine (USP)
        D03768 Diatrizoate sodium I 125 (USAN)
        D03770 Diatrizoate sodium I 131 (USAN)
      V08AA02 Metrizoic acid [DG:DG01173]
        C14165 Metrizoic acid
        D01880 Metrizoate sodium (USAN)
      V08AA03 Iodamide [DG:DG01174]
        D01376 Iodamide (JAN/USAN/INN)
        D01979 Iodamide meglumine (USAN)
        D02036 Meglumine sodium iodamide
      V08AA04 Iotalamic acid [DG:DG01175]
        D01258 Iothalamic acid (USP)
        D01999 Iothalamate meglumine (USP)
        D03603 Iothalamate sodium (USP)
        D04595 Iothalamate sodium I 125 (USP)
        D04596 Iothalamate sodium I 131 (USP)
      V08AA05 Ioxitalamic acid [DG:DG01176]
        D07418 Ioxitalamic acid (INN)
        D08084 Meglumine ioxitalamate
      V08AA06 Ioglicic acid
        D04574 Ioglicic acid (USAN/INN)
      V08AA07 Acetrizoic acid
        D02457 Acetrizoic acid
      V08AA08 Iocarmic acid [DG:DG01177]
        D01099 Iocarmic acid (JAN/USAN/INN)
        D04562 Iocarmate meglumine (USAN)
      V08AA09 Methiodal
        D09213 Methiodal sodium (INN)
      V08AA10 Diodone [DG:DG01178]
        D04571 Iodopyracet I 125 (USAN)
        D04572 Iodopyracet I 131 (USAN)
    V08AB Watersoluble, nephrotropic, low osmolar X-ray contrast media
      V08AB01 Metrizamide
        D01311 Metrizamide (JAN/USAN/INN)
      V08AB02 Iohexol
        D01817 Iohexol (JP19/USP/INN)
      V08AB03 Ioxaglic acid [DG:DG01179]
        D01761 Ioxaglic acid (JAN/USP/INN)
        D04598 Ioxaglate meglumine (USAN)
        D04599 Ioxaglate sodium (USAN)
      V08AB04 Iopamidol
        D01797 Iopamidol (JP19/USP)
      V08AB05 Iopromide
        D01893 Iopromide (JAN/USP/INN)
      V08AB06 Iotrolan
        D01714 Iotrolan (JAN/USAN/INN)
      V08AB07 Ioversol
        D01555 Ioversol (JAN/USP/INN)
      V08AB08 Iopentol
        D04582 Iopentol (USAN/INN)
      V08AB09 Iodixanol
        D01474 Iodixanol (JAN/USP/INN)
      V08AB10 Iomeprol
        D01719 Iomeprol (JAN/USAN/INN)
      V08AB11 Iobitridol
        D01181 Iobitridol (JAN/INN)
      V08AB12 Ioxilan
        D02161 Ioxilan (JAN/USP/INN)
    V08AC Watersoluble, hepatotropic X-ray contrast media
      V08AC01 Iodoxamic acid [DG:DG01180]
        D01312 Iodoxamic acid (JAN/USAN/INN)
        D04573 Iodoxamate meglumine (USAN)
      V08AC02 Iotroxic acid [DG:DG01181]
        D01388 Iotroxic acid (JP19/USAN/INN)
        D03902 Iotroxate meglumine
      V08AC03 Ioglycamic acid
        D04577 Ioglycamic acid (USAN/INN)
      V08AC04 Adipiodone
        D01774 Iodipamide (USP)
      V08AC05 Iobenzamic acid
        D01313 Iobenzamic acid (JAN/USAN/INN)
      V08AC06 Iopanoic acid
        D01014 Iopanoic acid (JAN/USP/INN)
      V08AC07 Iocetamic acid
        D04563 Iocetamic acid (USAN)
      V08AC08 Sodium iopodate
        D01015 Ipodate sodium (USAN)
      V08AC09 Tyropanoic acid
        D01884 Tyropanoate sodium (USAN)
      V08AC10 Calcium iopodate
        D04604 Ipodate calcium
    V08AD Non-watersoluble X-ray contrast media
      V08AD01 Ethyl esters of iodised fatty acids
      V08AD02 Iopydol
        D04586 Iopydol (USAN)
      V08AD03 Propyliodone
        D01755 Propyliodone (JAN/USP/INN)
      V08AD04 Iofendylate
        D04583 Iofendylate (INN)
  V08B X-RAY CONTRAST MEDIA, NON-IODINATED
    V08BA Barium sulfate containing X-ray contrast media
      V08BA01 Barium sulfate with suspending agents
      V08BA02 Barium sulfate without suspending agents
  V08C MAGNETIC RESONANCE IMAGING CONTRAST MEDIA
    V08CA Paramagnetic contrast media
      V08CA01 Gadopentetic acid [DG:DG01182]
        D08006 Gadopentetic acid (INN)
        D01707 Gadopentetate dimeglumine (JAN/USP)
        D09795 Meglumine gadopentetate (JAN)
      V08CA02 Gadoteric acid [DG:DG01183]
        D08007 Gadoteric acid (INN)
        D03355 Gadoterate meglumine (USAN)
      V08CA03 Gadodiamide [DG:DG01184]
        D04284 Gadodiamide (USP/INN)
        D01645 Gadodiamide hydrate (JAN)
      V08CA04 Gadoteridol
        D01137 Gadoteridol (JAN/USP/INN)
      V08CA05 Mangafodipir [DG:DG01185]
        D08262 Mangafodipir (INN)
        D04848 Mangafodipir trisodium (USAN)
      V08CA06 Gadoversetamide
        D01646 Gadoversetamide (JAN/USP/INN)
      V08CA07 Ferric ammonium citrate
        D01644 Ferric ammonium citrate (JAN/USP)
      V08CA08 Gadobenic acid [DG:DG01186]
        D08018 Gadobenic acid (INN)
        D04283 Gadobenate dimeglumine (USAN)
      V08CA09 Gadobutrol
        D07420 Gadobutrol (JAN/USAN/INN)
      V08CA10 Gadoxetic acid [DG:DG01187]
        D08008 Gadoxetic acid (INN)
        D04288 Gadoxetate disodium (USAN)
      V08CA11 Gadofosveset [DG:DG01188]
        D08005 Gadofosveset (INN)
        D04286 Gadofosveset trisodium (USAN)
      V08CA12 Gadopiclenol
        D12435 Gadopiclenol (JAN/USAN/INN)
      V08CA13 Gadoquatrane [DG:DG03310]
        D12905 Gadoquatrane (USAN/INN)
        D12906 Gadoquatrane hydrate (JAN)
    V08CB Superparamagnetic contrast media
      V08CB01 Ferumoxsil
        D04175 Ferumoxsil (USP)
      V08CB02 Ferristene
        D04170 Ferristene (USAN)
      V08CB03 Iron oxide, nanoparticles
    V08CX Other magnetic resonance imaging contrast media
      V08CX01 Perflubron
        D05439 Perflubron (USP/INN)
  V08D ULTRASOUND CONTRAST MEDIA
    V08DA Ultrasound contrast media
      V08DA01 Perflutren, human albumin microspheres
        D01738 Perflutren (JAN/USAN/INN)
      V08DA02 Microparticles of galactose
      V08DA03 Perflenapent
        D05436 Perflenapent (USAN/INN)
      V08DA04 Perflutren, phospholipid microspheres
        D01738 Perflutren (JAN/USAN/INN)
      V08DA05 Sulfur hexafluoride, phospholipid microspheres
        D05962 Sulfur hexafluoride (USAN)
      V08DA06 Perflubutane, phospholipid microspheres
V09 DIAGNOSTIC RADIOPHARMACEUTICALS
  V09A CENTRAL NERVOUS SYSTEM
    V09AA Technetium (99mTc) compounds
      V09AA01 Technetium (99mTc) exametazime
        D02284 Technetium Tc 99m exametazime (USP)
      V09AA02 Technetium (99mTc) bicisate
        D06029 Technetium Tc 99m bicisate (USP)
    V09AB Iodine (123I) compounds
      V09AB01 Iodine iofetamine (123I)
        D01570 Iofetamine hydrochloride I 123 (USAN)
      V09AB02 Iodine iolopride (123I)
      V09AB03 Iodine ioflupane (123I)
        D10014 Ioflupane I 123 (USAN)
    V09AX Other central nervous system diagnostic radiopharmaceuticals
      V09AX01 Indium (111In) pentetic acid [DG:DG01189]
        D04524 Indium In 111 altumomab pentetate (USAN)
        D04527 Indium In 111 pentetate (USP)
        D05421 Pentetate indium disodium In 111 (USAN)
      V09AX03 Iodine (124I) 2beta-carbomethoxy-3beta-(4 iodophenyl)-tropane
      V09AX04 Flutemetamol (18F)
        D10231 Flutemetamol F 18 (USAN)
      V09AX05 Florbetapir (18F)
        D09617 Florbetapir F-18 (USAN)
      V09AX06 Florbetaben (18F)
        D10002 Florbetaben (18F) (JAN/USAN/INN)
      V09AX07 Flortaucipir (18F)
        D11210 Flortaucipir F 18 (USAN)
  V09B SKELETON
    V09BA Technetium (99mTc) compounds
      V09BA01 Technetium (99mTc) oxidronic acid
        D06041 Technetium Tc 99m oxidronate (USP)
      V09BA02 Technetium (99mTc) medronic acid [DG:DG01190]
        D02029 Technetium Tc 99m medronate (USP)
        D06038 Technetium Tc 99m medronate disodium (USAN)
      V09BA03 Technetium (99mTc) pyrophosphate [DG:DG01191]
        D06045 Technetium Tc 99m pyrophosphate (USP)
        D08765 Sodium pyrophosphate and technetium (99mTc) pyrophosphate
      V09BA04 Technetium (99mTc) butedronic acid
  V09C RENAL SYSTEM
    V09CA Technetium (99mTc) compounds
      V09CA01 Technetium (99mTc) pentetic acid
        D06043 Technetium Tc 99m pentetate calcium trisodium (USAN)
      V09CA02 Technetium (99mTc) succimer
        D02025 Technetium Tc 99m succimer (USP)
      V09CA03 Technetium (99mTc) mertiatide
        D06039 Technetium Tc 99m mertiatide (USP)
      V09CA04 Technetium (99mTc) gluceptate
        D06035 Technetium Tc 99m gluceptate (USP)
      V09CA05 Technetium (99mTc) gluconate
      V09CA06 Technetium (99mTc) ethylenedicysteine
    V09CX Other renal system diagnostic radiopharmaceuticals
      V09CX01 Sodium iodohippurate (123I)
        D04568 Iodohippurate sodium I 123 (USP)
      V09CX02 Sodium iodohippurate (131I)
        D04570 Iodohippurate sodium I 131 (USP)
      V09CX03 Sodium iothalamate (125I)
        D04595 Iothalamate sodium I 125 (USP)
      V09CX04 Chromium (51Cr) edetate
        D06891 Chromium Cr 51 Edetate (USP)
  V09D HEPATIC AND RETICULO ENDOTHELIAL SYSTEM
    V09DA Technetium (99mTc) compounds
      V09DA01 Technetium (99mTc) disofenin
        D06031 Technetium Tc 99m disofenin (USP)
      V09DA02 Technetium (99mTc) etifenin
      V09DA03 Technetium (99mTc) lidofenin
        D06036 Technetium Tc 99m lidofenin (USP)
      V09DA04 Technetium (99mTc) mebrofenin
        D06037 Technetium Tc 99m mebrofenin (USP)
      V09DA05 Technetium (99mTc) galtifenin
    V09DB Technetium (99mTc), particles and colloids
      V09DB01 Technetium (99mTc) nanocolloid
      V09DB02 Technetium (99mTc) microcolloid
      V09DB03 Technetium (99mTc) millimicrospheres
      V09DB04 Technetium (99mTc) tin colloid
      V09DB05 Technetium (99mTc) sulfur colloid
        D06048 Technetium Tc 99m sulfur colloid (USP)
      V09DB06 Technetium (99mTc) rheniumsulfide colloid
      V09DB07 Technetium (99mTc) phytate
        D08766 Phytate sodium hydrate and technetium (99mTc) phytic acid
    V09DX Other hepatic and reticulo endothelial system diagnostic radiopharmaceuticals
      V09DX01 Selenium (75Se) tauroselcholic acid
  V09E RESPIRATORY SYSTEM
    V09EA Technetium (99mTc), inhalants
      V09EA01 Technetium (99mTc) pentetic acid
        D06043 Technetium Tc 99m pentetate calcium trisodium (USAN)
      V09EA02 Technetium (99mTc) technegas
      V09EA03 Technetium (99mTc) nanocolloid
    V09EB Technetium (99mTc), particles for injection
      V09EB01 Technetium (99mTc) macrosalb
      V09EB02 Technetium (99mTc) microspheres
    V09EX Other respiratory system diagnostic radiopharmaceuticals
      V09EX01 Krypton (81mKr) gas
        D04656 Krypton Kr 81m (USP)
      V09EX02 Xenon (127Xe) gas
        D06338 Xenon Xe 127 (USP)
      V09EX03 Xenon (133Xe) gas
        D06339 Xenon Xe 133 (JAN/USP/INN)
  V09F THYROID
    V09FX Various thyroid diagnostic radiopharmaceuticals
      V09FX01 Technetium (99mTc) pertechnetate
        D05189 Sodium pertechnetate Tc 99m (USP)
      V09FX02 Sodium iodide (123I)
        D05328 Sodium iodide I 123 (USP)
      V09FX03 Sodium iodide (131I)
        D02259 Sodium iodide I 131 (JP19/USP)
      V09FX04 Sodium iodide (124I)
  V09G CARDIOVASCULAR SYSTEM
    V09GA Technetium (99mTc) compounds
      V09GA01 Technetium (99mTc) sestamibi
        D01060 Technetium Tc 99m sestamibi (USP)
      V09GA02 Technetium (99mTc) tetrofosmin
        D06050 Technetium Tc 99m tetrofosmin (USP)
      V09GA03 Technetium (99mTc) teboroxime
        D06049 Technetium Tc 99m teboroxime (USAN)
      V09GA04 Technetium (99mTc) human albumin [DG:DG01192]
        D08762 Technetium (99mTc) labelled macroaggregated human serum albumin
        D06042 Technetium Tc 99m pentetate (USP)
        D08759 Galactosyl human serum albumin diethylenetriamine pentaacetic acid technetium (99mTc)
      V09GA05 Technetium (99mTc) furifosmin
        D06034 Technetium Tc 99m furifosmin (USAN)
      V09GA06 Technetium (99mTc) stannous agent labelled cells
        D08761 Sodium pertechnetate (99mTc) and stannous chloride, anhydrous
      V09GA07 Technetium (99mTc) apcitide
        D06027 Technetium Tc 99m apcitide (USP)
    V09GB Iodine (125I) compounds
      V09GB01 Fibrinogen (125I)
        D04182 Fibrinogen I 125 (USAN)
      V09GB02 Iodine (125I) human albumin
        D02794 Albumin iodinated I 125 serum (USAN)
    V09GX Other cardiovascular system diagnostic radiopharmaceuticals
      V09GX01 Thallium (201Tl) chloride
        D02402 Thallous chloride Tl 201 (USP)
      V09GX02 Indium (111In) imciromab
      V09GX03 Chromium (51Cr) chromate labelled cells
        D02791 Albumin chromated Cr 51 serum (USAN)
      V09GX04 Rubidium (82Rb) chloride
        D05773 Rubidium chloride Rb 82 (USP)
      V09GX05 Ammonia (13N)
        D02915 Ammonia N 13 (USP)
      V09GX06 Flurpiridaz (18F)
        D10009 Flurpiridaz F 18 (USAN)
  V09H INFLAMMATION AND INFECTION DETECTION
    V09HA Technetium (99mTc) compounds
      V09HA01 Technetium (99mTc) human immunoglobulin
      V09HA02 Technetium (99mTc) exametazime labelled cells
        D02284 Technetium Tc 99m exametazime (USP)
      V09HA03 Technetium (99mTc) antigranulocyte antibody
        D10844 Besilesomab (INN)
      V09HA04 Technetium (99mTc) sulesomab
    V09HB Indium (111In) compounds
      V09HB01 Indium (111In) oxinate labelled cells
      V09HB02 Indium (111In) tropolonate labelled cells
    V09HX Other diagnostic radiopharmaceuticals for inflammation and infection detection
      V09HX01 Gallium (67Ga) citrate
        D01936 Gallium citrate Ga 67 (USP)
  V09I TUMOUR DETECTION
    V09IA Technetium (99mTc) compounds
      V09IA01 Technetium (99mTc) antiCarcinoEmbryonicAntigen antibody
      V09IA02 Technetium (99mTc) antimelanoma antibody
      V09IA03 Technetium (99mTc) pentavalent succimer
      V09IA04 Technetium (99mTc) votumumab
      V09IA05 Technetium (99mTc) depreotide
        D06030 Technetium Tc 99m depreotide (USP)
      V09IA06 Technetium (99mTc) arcitumomab
        D06028 Technetium Tc 99m arcitumomab (USP)
      V09IA07 Technetium (99mTc) hynic-octreotide
      V09IA08 Technetium (99mTc) etarfolatide
        D10491 Technetium tc 99m etarfolatide (USAN/INN)
      V09IA09 Technetium (99mTc) tilmanocept
        D11543 Technetium Tc99m tilmanocept (USAN)
      V09IA10 Technetium (99mTc) trofolastat chloride
        D10683 Technetium Tc99m trofolastat chloride (USAN/INN)
    V09IB Indium (111In) compounds
      V09IB01 Indium (111In) pentetreotide
        D02108 Indium In 111 pentetreotide (USP)
      V09IB02 Indium (111In) satumomab pendetide
        D04528 Indium In 111 satumomab pendetide (USP)
      V09IB03 Indium (111In) antiovariumcarcinoma antibody
      V09IB04 Indium (111In) capromab pendetide
        D04525 Indium In 111 capromab pendetide (USP)
    V09IX Other diagnostic radiopharmaceuticals for tumour detection
      V09IX01 Iobenguane (123I) [DG:DG01193]
        D04557 Iobenguane I 123 (USP)
        D01729 3-Iodobenzylguanidine (123I) (JAN)
        D04559 Iobenguane sulfate I 123 (USAN)
      V09IX02 Iobenguane (131I) [DG:DG01194]
        D03308 Iobenguane I 131 (USP)
        D04560 Iobenguane sulfate I 131 (USAN)
      V09IX03 Iodine (125I) CC49-monoclonal antibody
      V09IX04 Fludeoxyglucose (18F)
        D01843 Fludeoxyglucose F 18 (USP)
      V09IX05 Fluorodopa (18F)
        D04220 Fluorodopa F 18 (USAN)
      V09IX06 Sodium fluoride (18F)
        D05860 Sodium fluoride F 18 (USP)
      V09IX07 Fluorocholine (18F)
        D11254 Fluorocholine F-18
      V09IX08 Fluoroethylcholine (18F)
      V09IX09 Gallium (68Ga) edotreotide
        D11651 Edotreotide gallium Ga-68
      V09IX10 Fluoroethyl-L-tyrosine (18F)
      V09IX11 Fluoroestradiol (18F)
        D11829 Fluoroestradiol F18
      V09IX12 Fluciclovine (18F)
        D10860 Fluciclovine F-18 (USAN)
      V09IX13 Methionine (11C)
        D04984 Methionine C 11
      V09IX14 Gallium (68Ga) gozetotide
        D12257 Gallium Ga 68 gozetotide (USAN)
      V09IX15 Copper (64Cu) dotatate
        D11882 Copper Cu 64 dotatate
      V09IX16 Piflufolastat (18F)
        D12132 Piflufolastat F-18 (USAN)
      V09IX17 PSMA-1007 (18F)
      V09IX18 Flotufolastat (18F)
        D12606 Flotufolastat F18 gallium (USAN)
      V09IX19 Vidoflufolastat (18F)
        D13230 Vidoflufolastat F 18 (USAN)
  V09X OTHER DIAGNOSTIC RADIOPHARMACEUTICALS
    V09XA Iodine (131I) compounds
      V09XA01 Iodine (131I) norcholesterol
      V09XA02 Iodocholesterol (131I)
        D04567 Iodocholesterol I 131 (USAN)
      V09XA03 Iodine (131I) human albumin [DG:DG01195]
        D06479 Iodinated (131I) human serum albumin (JP19)
        D02796 Albumin iodinated I 131 serum (USAN)
    V09XX Various diagnostic radiopharmaceuticals
      V09XX01 Cobalt (57Co) cyanocobalamine
        D03615 Cyanocobalamin Co 57 (USP)
      V09XX02 Cobalt (58Co) cyanocobalamine
        D03616 Cyanocobalamin Co 58 (USP)
      V09XX03 Selenium (75Se) norcholesterol
      V09XX04 Ferric (59Fe) citrate
        D02464 Ferric citrate (59 Fe)
V10 THERAPEUTIC RADIOPHARMACEUTICALS
  V10A ANTIINFLAMMATORY AGENTS
    V10AA Yttrium (90Y) compounds
      V10AA01 Yttrium (90Y) citrate colloid
      V10AA02 Yttrium (90Y) ferrihydroxide colloid
      V10AA03 Yttrium (90Y) silicate colloid
    V10AX Other antiinflammatory therapeutic radiopharmaceuticals
      V10AX01 Phosphorous (32P) chromicphosphate colloid
      V10AX02 Samarium (153Sm) hydroxyapatite colloid
      V10AX03 Dysprosium (165Dy) colloid
      V10AX04 Erbium (169Er) citrate colloid
      V10AX05 Rhenium (186Re) sulfide colloid
      V10AX06 Gold (198Au) colloidal
        D04357 Gold Au 198 (USAN)
  V10B PAIN PALLIATION (BONE SEEKING AGENTS)
    V10BX Various pain palliation radiopharmaceuticals
      V10BX01 Strontium (89Sr) chloride
        D02006 Strontium chloride Sr 89 (USP)
      V10BX02 Samarium (153Sm) lexidronam [DG:DG01196]
        D08504 Samarium Sm 153 lexidronam (USP)
        D05795 Samarium Sm 153 lexidronam pentasodium (USAN)
      V10BX03 Rhenium (186Re) etidronic acid
  V10X OTHER THERAPEUTIC RADIOPHARMACEUTICALS
    V10XA Iodine (131I) compounds
      V10XA01 Sodium iodide (131I)
        D02259 Sodium iodide I 131 (JP19/USP)
      V10XA02 Iobenguane (131I) [DG:DG01194]
        D03308 Iobenguane I 131 (USP)
        D04560 Iobenguane sulfate I 131 (USAN)
      V10XA03 Iodine (131I) omburtamab
      V10XA04 Iodine (131I) apamistamab
      V10XA53 Tositumomab/iodine (131I) tositumomab
        D08622 Tositumomab 131 iodine
    V10XX Various therapeutic radiopharmaceuticals
      V10XX01 Sodium phosphate (32P)
        D05870 Sodium phosphate P 32 (USP)
      V10XX02 Ibritumomab tiuxetan (90Y)
        D04489 Ibritumomab tiuxetan (USAN/INN)
      V10XX03 Radium (223Ra) dichloride
        D10398 Radium Ra 223 dichloride (USAN)
      V10XX04 Lutetium (177Lu) oxodotreotide
        D11033 Lutetium (177Lu) oxodotreotide (INN)
      V10XX05 Lutetium (177Lu) vipivotide tetraxetan
        D12335 Lutetium Lu 177 vipivotide tetraxetan (USAN)

## Other entries
ccording to WHO's ATC 2026
